Pathway: heme O biosynthesis
Organism: Mycobacterium tuberculosis (strain CDC 1551 / Oshkosh)

Class: Porphyrin-containing compound metabolism

Sub-pathway: heme O from protoheme
Step 1 of 1: Protoheme IX farnesyltransferase, gene ctaB (MT1498), UniProt P9WFR6, EC 2.5.1.141
  heme b + (2E,6E)-farnesyl diphosphate + H2O = Fe(II)-heme o + diphosphate [RHEA:28070]
  Location: Cell membrane; Multi-pass membrane protein
  Function: Converts heme B (protoheme IX) to heme O by substitution of the vinyl group on carbon 2 of heme B porphyrin ring with a hydroxyethyl farnesyl side group.
  Evidence for the pathway: by sequence model
